sabeluzole
Bos taurus, Comparative Toxicogenomics Database, MeSH C055163

Effects on cell and tissue processes:
- sabeluzole affects the reaction [Potassium results in increased catecholamine secretion], in Adrenal Medulla, Chromaffin Cells, Cells, Cultured (PMID 9151946)
- sabeluzole inhibits the reaction [Ruthenium Red results in decreased release of sequestered calcium ion into cytosol], in Adrenal Medulla, Mitochondria (PMID 7540145)
